Candidate Homo sapiens genes, from OCR of the figure and alias matching: PTBP1, TLR4, NOVA1, MYD88, PTEN, MTOR

Caption: Hallmarks of severe asthma and the possible role of the identified mRNAs by artificial intelligence methods. (a) Airway hyperresponsiveness and inflammation and (b) airway remodeling (epithelial layer alterations, thickness of airway sub epithelium and smooth muscle (ASM) along with bronchial neo angiogenesis) are involved in the pathogenesis of severe asthma. (c) The PTBP1 is an RNA-binding protein that is implicated in several biological pathways, particularly in the activation and regulation of the immune system. The PTBP1, as an alternative splicing factor, could affect different aspects of asthmatic immune responses, notably by increasing MCH II class and disturbing T cell hemostasis that can increase the intensity of the condition from moderate asthma to severe asthma. Moreover, the PTBP1 plays a key role in airway remodeling by inhibiting PTEN and stimulating AKT phosphorylation that can promote PI3K/PTEN/AKT/mTOR/HIF-1/VEGF signaling pathway. TGF-β, NOVA1, and miR-124 can regulate the PTBP1. The MYD88 plays a crucial role in the immune response and functions as a remarkable member of TLR signaling pathways and IL-1, controlling the activation of several pro-inflammatory genes. The TLR4/MyD88/NF-κB signaling pathway has a crucial role in the pathogenesis of asthma. DCs Dendritic cells, HIF-1α hypoxia-inducible factor-1 alpha, NF-κB nuclear factor-kappa b, NOVA1 neuro-oncological ventral antigen 1, PI3K phosphoinositide 3-kinase, PTBP1 polypyrimidine tract-binding protein, PTEN phosphatase and tensin homolog, SMCs smooth muscle cells, TCR T-cell receptor, TGF-β transforming growth factor-beta, TLR4 Toll-like receptor 4, VEGF vascular endothelial growth factor, mTOR mammalian target of rapamycin.
Paper: Unraveling the link between PTBP1 and severe asthma through machine learning and association rule mining method. Saeed Pirmoradi, et al. Sci Rep. 2023;13(5):15399. PMC10505163, F9
Pathway figure: Hallmarks of severe asthma and the possible role of the identified mRNAs by artificial intelligence methods
